Reaction: 5'-hydroxy-rot-2'-enonate (MNXM10272) = Amorphigenin (MNXM740683)
Not balanced or not checked.
Compounds:
- 5'-hydroxy-rot-2'-enonate (MNXM10272; metacycM:CPD-9536), C23H23O7, charge -1, SMILES COC1=CC2=C(C=C1OC)[C@@H]1C(=O)C3=CC=C([O-])C(C/C=C(/C)CO)=C3O[C@@H]1CO2
- Amorphigenin (MNXM740683; chebi:183897), C23H22O7, charge 0, SMILES C=C(CO)[C@H]1CC2=C3O[C@@H]4COC5=C(C=C(OC)C(OC)=C5)[C@@H]4C(=O)C3=CC=C2O1

The same reaction in each source database:
- ModelSEED: 5'-hydroxy-rot-2'-enonate = 2 H+ + 3'-hydroxyrotenone

Names: RXN-9064.c

Source identifiers: ModelSEED rxn25341
MetaNetX MNXR177389
